ZNF385A: pathway-derived functional interactions
Reactome functional interaction network. Organism: Homo sapiens.

- ZNF385A acts on and is inhibited (-) by [activation, inhibition] HDAC2.
- ZNF385A is functionally linked, without direction, to [same reaction] KAT2A, POU4F1, SMARCA4, TADA2B, TAF9.
- ZNF385A is inhibited by (-) [inhibition, same complex, same reaction, shared input] TP53.